Glyoxylate Metabolism in Escherichia coli O103:H2 str. 12009
Subsystem of iECO103_1326, a genome-scale metabolic model of Escherichia coli O103:H2 str. 12009. It holds 4 reactions and 4 genes.

1. Glycerate kinase (GLYCK), EC 2.7.1.31
   ATP + (R)-Glycerate → 3-Phospho-D-glycerate + ADP + H+  (cytosol)
   Genes: glxK [ECO103_0486]

2. Glycolate dehydrogenase (NAD) (GLYCLTDx), EC 1.1.1.79, 1.1.1.26, 1.1.1.29
   Glyoxylate + H+ + NADH → Glycolate + NAD+  (cytosol)
   Genes: tiaE [ECO103_4681] or ycdW [ECO103_1078]

3. Glycolate dehydrogenase (NADP) (GLYCLTDy), EC 1.1.1.79
   Glyoxylate + H+ + NADPH → Glycolate + NADP+  (cytosol)
   Genes: ycdW [ECO103_1078] or tiaE [ECO103_4681]

4. Glyoxalate carboligase (GLXCL), EC 4.1.1.47
   2 Glyoxylate + H+ → 2-Hydroxy-3-oxopropanoate + CO2  (cytosol)
   Genes: gcl [ECO103_0480]